RPL7P9 (Homo sapiens): relations recorded in Comparative Toxicogenomics Database
This database curates links between chemicals and genes. Its gene-to-gene pairs are inferred by rule, often only because both genes are linked to the same chemical, so the cited papers may not show a direct effect.

RPL7P9 has its expression controlled by NAT10 [PMID 35877022].